Organism: Homo sapiens
Source: miRTarBase
Content: experimentally tested microRNA to target interactions; genes are those of the organism named

Weak evidence from HITS-CLIP, PMID 19536157 (4):
- ZBTB37 (zinc finger and BTB domain containing 37)
- SDAD1 (SDA1 domain containing 1)
- RYBP (RING1 and YY1 binding protein)
- SETD7 (SET domain containing 7, histone lysine methyltransferase)

Weak evidence from HITS-CLIP, PMID 23313552 (5):
- AQP3 (aquaporin 3 (Gill blood group))
- ITGB8 (integrin subunit beta 8)
- MKI67 (marker of proliferation Ki-67)
- PCGF5 (polycomb group ring finger 5)
- SLC43A3 (solute carrier family 43 member 3)

Weak evidence from HITS-CLIP, PMID 23706177 (1):
MTHFD1

Weak evidence from HITS-CLIP, PMID 23824327 (7):
- CLDN16 (claudin 16)
- CTCFL (CCCTC-binding factor like)
- EBNA1BP2 (EBNA1 binding protein 2)
- KDM5A (lysine demethylase 5A)
- LYRM2 (LYR motif containing 2)
- PLEKHG7 (pleckstrin homology and RhoGEF domain containing G7)
- PRKG2 (protein kinase cGMP-dependent 2)

Weak evidence from HITS-CLIP, PMID 24906430 (1):
SMIM15

Weak evidence from HITS-CLIP, PMID 27418678 (3):
AKAP11 MYO18A ZNF395

Weak evidence from PAR-CLIP, PMID 20371350 (31):
- YAP1 (Yes1 associated transcriptional regulator)
- PLAGL2 (PLAG1 like zinc finger 2)
- ZNF724 (zinc finger protein 724)
- TNIP2 (TNFAIP3 interacting protein 2)
- PRRC1 (proline rich coiled-coil 1)
- GRPEL2 (GrpE like 2, mitochondrial)
- ZWINT (ZW10 interacting kinetochore protein)
- COMMD3-BMI1 (COMMD3-BMI1 readthrough)
- BMI1 (BMI1 proto-oncogene, polycomb ring finger)
- ZBTB43 (zinc finger and BTB domain containing 43)
- KIF3A (kinesin family member 3A)
- MPZL1 (myelin protein zero like 1)
- RCC2 (regulator of chromosome condensation 2)
- KHSRP (KH-type splicing regulatory protein)
- RAB8B (RAB8B, member RAS oncogene family)
- NHS (NHS actin remodeling regulator)
- LEPROT (leptin receptor overlapping transcript)
- THRAP3 (thyroid hormone receptor associated protein 3)
- CLDN12 (claudin 12)
- VDAC2 (voltage dependent anion channel 2)
- KIAA1586 (KIAA1586)
- TBC1D13 (TBC1 domain family member 13)
- FOXK1 (forkhead box K1)
- CBX3 (chromobox 3)
- BBS10 (Bardet-Biedl syndrome 10)
- CCDC80 (coiled-coil domain containing 80)
- HSP90AA1 (heat shock protein 90 alpha family class A member 1)
- MSANTD4 (Myb/SANT DNA binding domain containing 4 with coiled-coils)
- BACH1 (BTB domain and CNC homolog 1)
- SLC67A2 (solute carrier family 67 member 2)
- MAP2K1 (mitogen-activated protein kinase kinase 1)

Weak evidence from PAR-CLIP, PMID 21572407 (51):
ABHD5, ACSM2B, ANGPTL3, ATP5MC3, CHEK2, CRNKL1, DR1, ENPP5, ESYT1, FAM135A, FAM53C, FOXN2, G3BP1, GIMAP4, GPC4, GPR27, H2BC5, HMGN2, HOXA13, HPRT1, KATNAL1, KLF7, KLHL28, KLRC3, KPNA1,
LIPA, MAP2K4, METTL8, MKLN1, PARP15, PCMTD1, PDE12, PEX7, PRELID1, PTBP1, PTP4A1, RGPD4, RPL7L1, SH3BGRL, SIK1, SIX4, SLC35D4, SLC5A3, SPC25, SPCS3, SYNCRIP, UBE2D2, UBE2H, WBP4, XIAP,
XKR9

Weak evidence from PAR-CLIP, PMID 22012620 (16):
- RBM4B (RNA binding motif protein 4B)
- HMBOX1 (homeobox containing 1)
- CSE1L (chromosome segregation 1 like)
- FRY (FRY microtubule binding protein)
- SLC9A4 (solute carrier family 9 member A4)
- IKZF5 (IKAROS family zinc finger 5)
- RAB32 (RAB32, member RAS oncogene family)
- GDE1 (glycerophosphodiester phosphodiesterase 1)
- EFNA5 (ephrin A5)
- ETNK1 (ethanolamine kinase 1)
- TMEM41B (transmembrane protein 41B)
- SHISA9 (shisa family member 9)
- PAFAH1B2 (platelet activating factor acetylhydrolase 1b catalytic subunit 2)
- CCNB1 (cyclin B1)
- ARL13B (ARF like GTPase 13B)
- PANX1 (pannexin 1)

Weak evidence from PAR-CLIP, PMID 22100165 (17):
- NECTIN3 (nectin cell adhesion molecule 3)
- PLET1 (placenta expressed transcript 1)
- ZNF562 (zinc finger protein 562)
- MCC (MCC regulator of Wnt signaling pathway)
- ZNF207 (zinc finger protein 207)
- ZDHHC21 (zDHHC palmitoyltransferase 21)
- MRPS5 (mitochondrial ribosomal protein S5)
- ZNRF2 (zinc and ring finger 2)
- SEM1 (SEM1 26S proteasome subunit)
- SAMD8 (sterile alpha motif domain containing 8)
- PRPS1L1 (phosphoribosyl pyrophosphate synthetase 1 like 1)
- FEM1C (fem-1 homolog C)
- GTF2H5 (general transcription factor IIH subunit 5)
- TM6SF1 (transmembrane 6 superfamily member 1)
- VLDLR (very low density lipoprotein receptor)
- PTCHD1 (patched domain containing 1)
- NEK7 (NIMA related kinase 7)

Weak evidence from PAR-CLIP, PMID 22291592 (1):
ZBTB20

Weak evidence from PAR-CLIP, PMID 23446348 (16):
ACTN4 LRRC55 GRM5 CYP20A1 ZNF711 TRA2B DDIT4 BRIX1 TM9SF3 NPM3 POLR1B RSBN1 MTHFD2 ANP32B ZNF154 YOD1

Weak evidence from PAR-CLIP, PMID 23592263 (20):
- AGO2 (argonaute RISC catalytic component 2)
- ALG9 (ALG9 alpha-1,2-mannosyltransferase)
- ANKEF1 (ankyrin repeat and EF-hand domain containing 1)
- CEP120 (centrosomal protein 120)
- DDB1 (damage specific DNA binding protein 1)
- ERH (ERH mRNA splicing and mitosis factor)
- FAM3C (FAM3 metabolism regulating signaling molecule C)
- GTPBP2 (GTP binding protein 2)
- IL6ST (interleukin 6 cytokine family signal transducer)
- IPMK (inositol polyphosphate multikinase)
- KIF2C (kinesin family member 2C)
- KLHL11 (kelch like family member 11)
- MDFIC (MyoD family inhibitor domain containing)
- MTMR6 (myotubularin related protein 6)
- PEG10 (paternally expressed 10)
- PHB2 (prohibitin 2)
- SMAD5 (SMAD family member 5)
- XRCC6 (X-ray repair cross complementing 6)
- YWHAE (tyrosine 3-monooxygenase/tryptophan 5-monooxygenase activation protein epsilon)
- ZBTB38 (zinc finger and BTB domain containing 38)

Weak evidence from PAR-CLIP, PMID 24398324 (14):
- CAPZA1 (capping actin protein of muscle Z-line subunit alpha 1)
- CDC50B (cell division cycle 50 P4-ATPase accessory subunit B)
- CDK4 (cyclin dependent kinase 4)
- CELSR3 (cadherin EGF LAG seven-pass G-type receptor 3)
- CLIP1 (CAP-Gly domain containing linker protein 1)
- INHBA (inhibin subunit beta A)
- PTBP2 (polypyrimidine tract binding protein 2)
- SMG1 (SMG1 nonsense mediated mRNA decay associated PI3K related kinase)
- SPPL2A (signal peptide peptidase like 2A)
- SPRYD4 (SPRY domain containing 4)
- SVOP (SV2 related protein)
- TRIM37 (tripartite motif containing 37)
- UBE2D1 (ubiquitin conjugating enzyme E2 D1)
- USP53 (ubiquitin specific peptidase 53)

Weak evidence from PAR-CLIP, PMID 26701625 (6):
NACC2, PKD1, PPP1R18, PTPN1, SDE2, UHMK1

Weak evidence from PAR-CLIP, PMID 27292025 (6):
- CD47 (CD47 molecule)
- CDKL2 (cyclin dependent kinase like 2)
- RBMS2 (RNA binding motif single stranded interacting protein 2)
- RDH11 (retinol dehydrogenase 11)
- TPRA1 (transmembrane protein adipocyte associated 1)
- ZMPSTE24 (zinc metallopeptidase STE24)

microRNA: hsa-miR-548b-5p
